probable permease of ABC transporter (PA0325)

Organism: Pseudomonas aeruginosa PAO1
Location: Cytoplasmic Membrane
General function: transport

Gene Ontology:
Component: membrane
Process: transport